# Nuclear receptor related 1
Class: nuclear hormone receptor
Family: 4A. Nerve growth factor IB-like receptors
Genes: human NR4A2; mouse Nr4a2; rat Nr4a2

Ligands:
compound 108 [PMID: 37918435] (agonist; pEC50 5.2; human; PMID 37918435)
compound 111 [PMID: 37918435] (agonist; pEC50 7.1; human; PMID 37918435)
compound 111 [PMID: 37918435] (agonist, binding; pKd 6.8; human; PMID 37918435)
compound 29 [Vietor, et al., 2023] (agonist, activation; pEC50 7.0; human)
vidofludimus (agonist, activation; pEC50 6.4; human)